# Mitochondrial Complex II Deficiency (SMP0000548, PW000524)

Organism: Homo sapiens
Category: Metabolite Pathway / Disease

## Summary
Mitochondrial complex II deficiency, which is also known as CII deficiency, is a rare form of an inherited inborn error of metabolism (IEM). CII deficiency is an autosomal recessive disorder that arises from mutations in the succinate dehydrogenase (SDH) genes (SDHA, SDHB, SDHC and SDHD). These genes code for the mitochondrial enzyme known as succinate dehydrogenase, a multicomponent, membrane-bound enzyme, which is also known as SDH, succinate-coenzyme Q reductase (SQR), or respiratory complex II. SDH is found in the inner mitochondrial membrane and catalyzes the oxidation of succinate to fumarate with the reduction of ubiquinone to ubiquinol. SDH or complex II is assembled via the action of two assembly factors (SDHAF1 and SDHAF2). Mutations in SDHA and SDHAF1 are most commonly found in patients with CII deficiency. Because complex II is found in the mitochondria, CII deficiency is technically considered a mitochondrial disease. CII deficiency accounts for between 2%-23% of all respiratory chain deficiency diagnoses. The signs and symptoms of mitochondrial complex II deficiency can vary greatly from severe life-threatening symptoms in infancy to muscle disease beginning in adulthood. The symptoms are very much dependent on the mutations to the SDH components. SDHA gene mutations cause myoclonic seizures and Leigh’s syndrome, a severe neurological disorder that is characterized by progressive loss of mental and movement abilities (psychomotor regression) and typically results in death within 1-2 years. SDHB gene mutations can cause leukodystrophy which affects the myelin sheath, the material surrounding and protecting nerve cells. Damage to the myelin sheath slows down or blocks messages between the brain and the rest of the body, which leads to problems with movement, speech, vision, hearing, and mental and physical development. SDHAF1 gene mutations can cause severe progressive leukoencephalopathy, which is characterized by the degeneration of the white matter of the brain. Interestingly, complex II deficiency gene mutation carriers may be at an increased risk for certain cancers.

## Reactions
1. Transport: Pyruvic acid [Cytosol] => Pyruvic acid [Mitochondrial Matrix]; transporter: Mitochondrial pyruvate carrier 1 (MPC1) in Mitochondrial Matrix
2. Pyruvic acid + Adenosine triphosphate + Hydrogen carbonate => Oxalacetic acid + Phosphate + Adenosine diphosphate; catalyst: Pyruvate carboxylase, mitochondrial (PC); EC 6.4.1.1; in Mitochondrial Matrix
3. Pyruvic acid + Coenzyme A + NAD => Acetyl-CoA + Carbon dioxide + NADH; catalyst: Pyruvate dehydrogenase complex (DLAT, PDHB, DLD, PDHA1); EC 1.2.4.1; in Mitochondrial Matrix
4. Acetyl-CoA + Water + Oxalacetic acid => Coenzyme A + Citric acid; catalyst: Citrate synthase, mitochondrial (CS); EC 2.3.3.1; in Mitochondrial Matrix
5. Citric acid <=> Water + cis-Aconitic acid; catalyst: Aconitate hydratase, mitochondrial (ACO2); EC 4.2.1.3; in Mitochondrion
6. Water + cis-Aconitic acid <=> Isocitric acid; catalyst: Aconitate hydratase, mitochondrial (ACO2); EC 4.2.1.3; in Mitochondrion
7. Isocitric acid + NAD => Carbon dioxide + Oxoglutaric acid + NADH + Hydrogen Ion; catalyst: Isocitrate dehydrogenase (IDH3G, IDH3B, IDH3A); EC 1.1.1.41; in Mitochondrial Matrix
8. Coenzyme A + Oxoglutaric acid + NAD => Succinyl-CoA + Carbon dioxide + NADH + Hydrogen Ion; catalyst: Oxoglutarate dehydrogenase complex (DHTKD1, DLST, DLD); EC 1.2.4.2; in Mitochondrial Matrix
9. Succinyl-CoA + Phosphate + Guanosine diphosphate <=> Succinic acid + Coenzyme A + Guanosine triphosphate; catalyst: Succinyl-CoA ligase (SUCLG2, SUCLG1); in Mitochondrial Matrix
10. Coenzyme Q10 + Succinic acid + FAD <=> Fumaric acid + FADH + QH2; catalyst: Succinate dehydrogenase (SDHC, SDHB, SDHD, SDHA); EC 1.3.5.1; in Mitochondrial Inner Membrane
11. L-Malic acid + NAD <=> Oxalacetic acid + NADH + Hydrogen Ion; catalyst: Malate dehydrogenase, cytoplasmic (MDH1); in Mitochondrial Matrix
12. L-Malic acid <=> Fumaric acid + Water; catalyst: Fumarate hydratase, mitochondrial (FH); EC 4.2.1.2; in Mitochondrial Matrix

## Linked pathways
Glutamate Metabolism (SMP0000072) via Oxoglutaric acid; Ketone Body Metabolism (SMP0000071) via Acetyl-CoA; Valine, Leucine, and Isoleucine Degradation (SMP0000032) via Acetyl-CoA; Oxidation of Branched-Chain Fatty Acids (SMP0000030) via Acetyl-CoA; Lysine Degradation (SMP0000037) via Acetyl-CoA; Glycolysis (SMP0000040) via Pyruvic acid; Alanine Metabolism (SMP0000055) via Oxalacetic acid, Oxoglutaric acid; Fatty Acid Metabolism (SMP0000051) via Acetyl-CoA; Urea Cycle (SMP0000059) via Fumaric acid; Aspartate Metabolism (SMP0000067) via Oxalacetic acid, Fumaric acid; Tryptophan Metabolism (SMP0000063) via Acetyl-CoA; Pyruvate Metabolism (SMP0000060) via Pyruvic acid, Oxalacetic acid, Acetyl-CoA; Mitochondrial Electron Transport Chain (SMP0000355) via FADH; Malate-Aspartate Shuttle (SMP0000129) via Oxalacetic acid, Oxoglutaric acid; Gluconeogenesis (SMP0000128) via Oxalacetic acid, Oxoglutaric acid, Pyruvic acid; Tyrosine Metabolism (SMP0000006) via Fumaric acid; Glucose-Alanine Cycle (SMP0000127) via Oxoglutaric acid; Propanoate Metabolism (SMP0000016) via Acetyl-CoA, Succinic acid; Arginine and Proline Metabolism (SMP0000020) via Fumaric acid

## Proteins
Mitochondrial pyruvate carrier 1 (MPC1, Q9Y5U8); Succinate dehydrogenase [ubiquinone] flavoprotein subunit, mitochondrial (SDHA, P31040); Succinate dehydrogenase [ubiquinone] cytochrome b small subunit, mitochondrial (SDHD, O14521); Succinate dehydrogenase cytochrome b560 subunit, mitochondrial (SDHC, Q99643); Pyruvate dehydrogenase E1 component subunit beta, mitochondrial (PDHB, P11177); Pyruvate carboxylase, mitochondrial (PC, P11498); Aconitate hydratase, mitochondrial (ACO2, Q99798); Dihydrolipoyllysine-residue succinyltransferase component of 2-oxoglutarate dehydrogenase complex, mitochondrial (DLST, P36957); Succinyl-CoA ligase [GDP-forming] subunit beta, mitochondrial (SUCLG2, Q96I99); Succinyl-CoA ligase [ADP/GDP-forming] subunit alpha, mitochondrial (SUCLG1, P53597); Isocitrate dehydrogenase [NAD] subunit alpha, mitochondrial (IDH3A, P50213); Isocitrate dehydrogenase [NAD] subunit gamma, mitochondrial (IDH3G, P51553); Isocitrate dehydrogenase [NAD] subunit beta, mitochondrial (IDH3B, O43837); Fumarate hydratase, mitochondrial (FH, P07954); Malate dehydrogenase, cytoplasmic (MDH1, P40925); Probable 2-oxoglutarate dehydrogenase E1 component DHKTD1, mitochondrial (DHTKD1, Q96HY7); Pyruvate dehydrogenase E1 component subunit alpha, somatic form, mitochondrial (PDHA1, P08559); Citrate synthase, mitochondrial (CS, O75390); Dihydrolipoyllysine-residue acetyltransferase component of pyruvate dehydrogenase complex, mitochondrial (DLAT, P10515); Dihydrolipoyl dehydrogenase, mitochondrial (DLD, P09622); Succinate dehydrogenase [ubiquinone] iron-sulfur subunit, mitochondrial (SDHB, P21912)

## Metabolites
Acetyl-CoA; Adenosine diphosphate; Adenosine triphosphate; Carbon dioxide; Citric acid; Coenzyme A; Coenzyme Q10; FAD; FADH; Fumaric acid; Guanosine diphosphate; Guanosine triphosphate; Hydrogen Ion; Hydrogen carbonate; Isocitric acid; L-Malic acid; NAD; NADH; Oxalacetic acid; Oxoglutaric acid; Phosphate; Pyruvic acid; QH2; Succinic acid; Succinyl-CoA; Water; cis-Aconitic acid

## References
PMID 22972948, PMID 2710360, PMID 16746382, PMID 9765291, PMID 18502856, PMID 9325289, PMID 171557, PMID 22628558, PMID 2227443, PMID 2748588, PMID 3034892, PMID 2323578, PMID 1702713, PMID 2376596, PMID 16554811